RET signaling pathway and RET inhibitors in human cancer
RET signaling pathway and RET inhibitors in human cancer. Angelina T. Regua, et al. Front Oncol. 2022;12:932353. PMC9359433, F2

Altered RET and their mechanisms of activation. (A) Schematic representation of the fusion between the tyrosine kinase domain of wild-type (WT) RET receptor, and the kinesin and coiled-coil (CC) domain of a fusion partner. Dashed lines represent fusion sites. (B) Cysteine mutations in RET cysteine-rich domain (CRD) promote formation of intermolecular disulfide bridges, leading to constitutive dimerization and activation of RET that is GDNF-independent. Mutations in RET tyrosine kinase domains (TKD) can elicit steric conformations that regulate access to the ATP binding pocket of RET (E768X, V804X), alter hinge or inter-lobe flexibility (L790X, Y791X), promote activation of RET monomers (S891X, M918T), or destabilize the inactive form of RET (A883X), all of which confer constitutive RET activation albeit with varying activities. (C) Activation of either WT RET or oncogenic RET fusions can promote activation of downstream pathways, PI3K/AKT, RAS/RAF/MEK/ERK, JAK2/STAT3, and PLCγ resulting in enhanced proliferation, migration, cell survival and differentiation, ultimately promoting neoplastic growth and tumorigenesis.

Candidate Homo sapiens genes, from OCR of the figure and alias matching: RET, STAT3, JAK2
Candidate Mus musculus genes, from OCR of the figure and alias matching: Ret, Stat3, Jak2
